MNXR130760: reaction in the MetaNetX namespace

Reaction: SEPPVRR-NH2 (MNXM162994) + Succinyl-IKA (MNXM169157) = Succinyl-IKASEPPVRR-NH2 (MNXM169158) + H2O (WATER)
Not balanced or not checked.
Compounds:
- SEPPVRR-NH2 (MNXM162994; sabiorkM:26928)
- Succinyl-IKA (MNXM169157; sabiorkM:26937)
- Succinyl-IKASEPPVRR-NH2 (MNXM169158; sabiorkM:26938)
- H2O (WATER; mnx:WATER), H2O, charge 0, SMILES [H]O[H]
EC numbers: 3.4.21

The same reaction in each source database:
- SABIO-RK 11746: H2O + Succinyl-IKASEPPVRR-NH2 = SEPPVRR-NH2 + Succinyl-IKA
